hsa-miR-3613-3p
Mus musculus, miRTarBase

Content: experimentally tested microRNA to target interactions; genes are those of the organism named

Weak evidence from HITS-CLIP聽, PMID 24038734 (1):
Dhodh
